BC2903 regulon
Bacillus clausii KSM-K16, RegPrecise 3

Biological process: Multidrug resistance; Multidrug efflux
Regulator family: GntR/Others
Regulator locus tag: ABC3409, ABC0622
Regulog: BC2903 - Bacillales
Regulator type: Transcription factor
Size: 6 genes in 2 operons
Method: comparative genomics reconstruction; positions are relative to the first gene's start codon

Regulated operons:
Operon BC2903-lp_2743-lp_2744
  Site: TATGGTTAACTACATAACCAGCTAACCAAA at -89 (score 6.1)
  BC2903 (ABC0622): Transcriptional regulator, GntR family
  lp_2743 (ABC0621): ABC-type multidrug transport system, ATPase component
  lp_2744 (ABC0620): ABC-type multidrug transport system, permease component
Operon BC2903-lp_2743-lp_2744
  Site: TATAGTTGATTACACTACTAATCAACCAAT at -52 (score 6.2)
  BC2903 (ABC3409): Transcriptional regulator, GntR family
  lp_2743 (ABC3408): ABC-type multidrug transport system, ATPase component
  lp_2744 (ABC3407): ABC-type multidrug transport system, permease component
